Reaction: H(+) + (2E,4Z)-2-hydroxy-6-oxononadienedioate = O2 + 3-(2,3-dihydroxyphenyl)propanoate
Mass and charge balanced.
Compounds:
- H(+) (MNXM1; mnx:PROTON), H, charge 1, SMILES [H+]
- (2E,4Z)-2-hydroxy-6-oxononadienedioate (MNXM731522; chebi:61449), C9H8O6, charge -2, SMILES O=C([O-])CCC(=O)/C=C\C=C(\O)C(=O)[O-]
- O2 (MNXM735438; chebi:15379), O2, charge 0, SMILES O=O
- 3-(2,3-dihydroxyphenyl)propanoate (MNXM826; chebi:46951), C9H9O4, charge -1, SMILES O=C([O-])CCC1=C(O)C(O)=CC=C1

The same reaction in each source database:
- KEGG: 3-(2,3-Dihydroxyphenyl)propanoate + Oxygen <=> 2-Hydroxy-6-oxonona-2,4-diene-1,9-dioate

Names: 3-(2,3-dihydroxyphenyl)propanoate:oxygen 1,2-oxidoreductase (decyclizing); 3-carboxyethylcatechol 2,3-dioxygenase
EC numbers: 1.13.11.16 (3-carboxyethylcatechol 2,3-dioxygenase)
Source identifiers: KEGG R04376
MetaNetX MNXR145240
